7-cyano-7-deazaguanine biosynthesis in Bordetella pertussis (strain Tohama I / ATCC BAA-589 / NCTC 13251)

Class: Purine metabolism

Member: 7-cyano-7-deazaguanine synthase, gene queC (BP0214), UniProt Q7W0D1, EC 6.3.4.20
  7-carboxy-7-carbaguanine + NH4(+) + 2 ATP => 7-cyano-7-carbaguanine + 2 AMP + 2 diphosphate + 2 H(+) [RHEA:27982]
  7-carboxy-7-carbaguanine + ATP + H(+) => 7-carboxyadenylyl-7-carbaguanine + diphosphate [RHEA:85175]
  7-carboxyadenylyl-7-carbaguanine + NH4(+) => 7-amido-7-carbaguanine + AMP + 2 H(+) [RHEA:85179]
  7-amido-7-carbaguanine + ATP => 7-iminomethyladenylyl-7-carbaguanine + diphosphate [RHEA:85183]
  7-iminomethyladenylyl-7-carbaguanine => 7-cyano-7-carbaguanine + AMP + H(+) [RHEA:85187]
  Cofactors: Zn(2+)
  Function: Catalyzes the ATP-dependent conversion of 7-carboxy-7-deazaguanine (CDG) to 7-cyano-7-deazaguanine (preQ(0)).
  Evidence for the pathway: by sequence model
Member: 7-carboxy-7-deazaguanine synthase, gene queE (BP2659), UniProt Q7VVJ8, EC 4.3.99.3
  6-carboxy-5,6,7,8-tetrahydropterin + H(+) = 7-carboxy-7-carbaguanine + NH4(+) [RHEA:27974]
  Cofactors: [4Fe-4S] cluster, S-adenosyl-L-methionine, Mg(2+)
  Evidence for the pathway: by sequence model
